Enzyme: 4-sulfomuconolactone hydrolase
EC 3.1.1.92
Class: Hydrolases > Acting on ester bonds > Carboxylic-ester hydrolases
Systematic name: 4-sulfomuconolactone sulfohydrolase

Reaction:
4-sulfomuconolactone + H2O = maleylacetate + sulfite

Reactions in KEGG:
4-Sulfolactone + H2O <=> HSO3- + 2-Maleylacetate + H+ (R05420)

Substrates:
4-sulfomuconolactone; H2O

Products:
maleylacetate; sulfite

Pathways:
Aminobenzoate degradation (map00627)
Microbial metabolism in diverse environments (map01120)

Comment:
The enzyme was isolated from the bacteria Hydrogenophaga intermedia and Agrobacterium radiobacter S2. It catalyses a step in the degradation of 4-sulfocatechol.

Orthologs:
4-sulfomuconolactone hydrolase (K20990)

History:
EC 3.1.1.92 created 2012

References:
Halak S et al. 4-sulfomuconolactone hydrolases from Hydrogenophaga intermedia S1 and Agrobacterium radiobacter S2. J Bacteriol 189:6998-7006 (2007) PMID:17660282
